Automatic matches of the figure's words to Homo sapiens gene names (unchecked): NDUFA13, PDCD4, CEBPA

Caption: miRNAs and circRNAs role in pathogenesis. (A) miR‐182 role in different diseases by targeting different pathways. (B) miR‐182 role in HCC development by targeting tumor suppressor genes. (C) Hsa_circ_0070269 and miR‐182 in healthy liver. (D) Hsa_circ_0070269 and miR‐182 interaction HCC progression. (E) Circ‐102,166 and miR‐182 interaction in the healthy liver. (F) Circ‐102,166 and miR‐182 interaction in HCC progression
Paper: Bioinformatics and Experimental Insights Into miR‐182, hsa_circ_0070269, and circ‐102,166 as Therapeutic Targets for HCV‐Associated HCC
. Yasmeen Ishaq, et al. Cancer Rep (Hoboken). 2024 Dec;7(12). PMC11608829, F6
Pathway figure: miRNAs and circRNAs role in pathogenesis
